# TLR7, MYD88, IRAK

Organism: Homo sapiens

## Regulation
TLR7, MYD88, IRAK activates (+) TNF receptor-associated factor 6

## Subunits
Toll-like receptor 7 (TLR7, UniProt Q9NYK1). Key component of innate and adaptive immunity. TLRs (Toll-like receptors) control host immune response against pathogens through recognition of molecular patterns specific to microorganisms. TLR7 is a nucleotide-sensing TLR which is activated by single-stranded RNA. Acts via MYD88 and TRAF6, leading to NF-kappa-B activation, cytokine secretion and the inflammatory response (By similarity).
Myeloid differentiation primary response protein MyD88 (MYD88, UniProt Q99836). Adapter protein involved in the Toll-like receptor and IL-1 receptor signaling pathway in the innate immune response (PubMed:15361868, PubMed:18292575). Acts via IRAK1, IRAK2, IRF7 and TRAF6, leading to NF-kappa-B activation, cytokine secretion and the inflammatory response (PubMed:15361868, PubMed:24316379, PubMed:19506249). Increases IL-8 transcription (PubMed:9013863). Involved in IL-18-mediated signaling pathway. Activates IRF1 resulting in its rapid migration into the nucleus to mediate an efficient induction of IFN-beta, NOS2/INOS, and IL12A genes. MyD88-mediated signaling in intestinal epithelial cells is crucial for maintenance of gut homeostasis and controls the expression of the antimicrobial lectin REG3G in the small intestine (By similarity).
Interleukin-1 receptor-associated kinase 1 (IRAK1, UniProt P51617), EC 2.7.11.1. Serine/threonine-protein kinase that plays a critical role in initiating innate immune response against foreign pathogens. Involved in Toll-like receptor (TLR) and IL-1R signaling pathways. Is rapidly recruited by MYD88 to the receptor-signaling complex upon TLR activation. Association with MYD88 leads to IRAK1 phosphorylation by IRAK4 and subsequent autophosphorylation and kinase activation. Phosphorylates E3 ubiquitin ligases Pellino proteins (PELI1, PELI2 and PELI3) to promote pellino-mediated polyubiquitination of IRAK1. Then, the ubiquitin-binding domain of IKBKG/NEMO binds to polyubiquitinated IRAK1 bringing together the IRAK1-MAP3K7/TAK1-TRAF6 complex and the NEMO-IKKA-IKKB complex. In turn, MAP3K7/TAK1 activates IKKs (CHUK/IKKA and IKBKB/IKKB) leading to NF-kappa-B nuclear translocation and activation. Alternatively, phosphorylates TIRAP to promote its ubiquitination and subsequent degradation. Phosphorylates the interferon regulatory factor 7 (IRF7) to induce its activation and translocation to the nucleus, resulting in transcriptional activation of type I IFN genes, which drive the cell in an antiviral state. When sumoylated, translocates to the nucleus and phosphorylates STAT3.